MNXR201614: reaction in the MetaNetX namespace

Reaction: a thymidine in DNA (MNXM1090674) + NAD(+) (MNXM8) = an N-(ADP-alpha-D-ribosyl)-thymidine in DNA (MNXM1563370) + nicotinamide (MNXM216)
Not balanced or not checked.

The same reaction in each source database:
- Rhea 71651: a thymidine in DNA + NAD(+) = an N-(ADP-alpha-D-ribosyl)-thymidine in DNA + nicotinamide + H(+)
